UDP-N-acetyl-alpha-D-glucosamine biosynthesis in Limosilactobacillus reuteri (strain DSM 20016) (Lactobacillus reuteri)

Class: Nucleotide-sugar biosynthesis

Sub-pathway: N-acetyl-alpha-D-glucosamine 1-phosphate from alpha-D-glucosamine 6-phosphate (route II)
Step 2 of 2: Bifunctional protein GlmU, gene glmU (Lreu_0220), UniProt A5VI16, EC 2.7.7.23, 2.3.1.157
  alpha-D-glucosamine 1-phosphate + acetyl-CoA = N-acetyl-alpha-D-glucosamine 1-phosphate + CoA + H(+) [RHEA:13725]
  N-acetyl-alpha-D-glucosamine 1-phosphate + UTP + H(+) = UDP-N-acetyl-alpha-D-glucosamine + diphosphate [RHEA:13509]
  Cofactors: Mg(2+)
  Location: Cytoplasm
  Function: Catalyzes the last two sequential reactions in the de novo biosynthetic pathway for UDP-N-acetylglucosamine (UDP-GlcNAc). The C-terminal domain catalyzes the transfer of acetyl group from acetyl coenzyme A to glucosamine-1-phosphate (GlcN-1-P) to produce N-acetylglucosamine-1-phosphate (GlcNAc-1-P), which is converted into UDP-GlcNAc by the transfer of uridine 5-monophosphate (from uridine 5-triphosphate), a reaction catalyzed by the N-terminal domain.
  Evidence for the pathway: by sequence model

Sub-pathway: UDP-N-acetyl-alpha-D-glucosamine from N-acetyl-alpha-D-glucosamine 1-phosphate
Step 1 of 1: Bifunctional protein GlmU, gene glmU (Lreu_0220), UniProt A5VI16, EC 2.7.7.23, 2.3.1.157
  alpha-D-glucosamine 1-phosphate + acetyl-CoA = N-acetyl-alpha-D-glucosamine 1-phosphate + CoA + H(+) [RHEA:13725]
  N-acetyl-alpha-D-glucosamine 1-phosphate + UTP + H(+) = UDP-N-acetyl-alpha-D-glucosamine + diphosphate [RHEA:13509]
  Cofactors: Mg(2+)
  Location: Cytoplasm
  Evidence for the pathway: by sequence model
